npsn (ZFIN:ZDB-GENE-040420-2)
GO-CAM causal activity model. Organism: Danio rerio.

Annotated activities:
- npsn acts causally upstream of or within defense response to bacterium [PMID 28835569]
Other statements:
- npsn has no recorded location [GO_REF:0000015]